lanosterol + S-adenosyl-L-methionine = eburicol + S-adenosyl-L-homocysteine + H(+)
Rhea reaction RHEA:52652

Left side:
- lanosterol: CHEBI:16521; formula C30H50O, charge 0; SMILES CC(C)=CCC[C@@H](C)[C@H]1CC[C@@]2(C)C3=C(CC[C@]12C)[C@@]1(C)CC[C@H](O)C(C)(C)[C@@H]1CC3
- S-adenosyl-L-methionine [S-adenosyl-L-methionine zwitterion]: CHEBI:59789; formula C15H23N6O5S, charge 1; SMILES C[S+](CC[C@H]([NH3+])C(=O)[O-])C[C@H]1O[C@@H](n2cnc3c(N)ncnc32)[C@H](O)[C@@H]1O
Right side:
- eburicol: CHEBI:70315; formula C31H52O, charge 0; SMILES C=C(CC[C@@H](C)[C@H]1CC[C@@]2(C)C3=C(CC[C@]12C)[C@@]1(C)CC[C@H](O)C(C)(C)[C@@H]1CC3)C(C)C
- S-adenosyl-L-homocysteine [S-adenosyl-L-homocysteine zwitterion]: CHEBI:57856; formula C14H20N6O5S, charge 0; SMILES Nc1ncnc2c1ncn2[C@@H]1O[C@H](CSCC[C@H]([NH3+])C(=O)[O-])[C@@H](O)[C@H]1O
- H(+) [hydron]: CHEBI:15378; formula H, charge 1; SMILES [H+]
Reaction SMILES (left to right): [H][C@@]12CCC3=C(CC[C@@]4(C)[C@@]3(C)CC[C@]4([H])[C@H](C)CCC=C(C)C)[C@@]1(C)CC[C@H](O)C2(C)C.C[S+](CC[C@H]([NH3+])C(=O)[O-])C[C@H]1O[C@@H](N2C=NC3=C2N=CN=C3N)[C@H](O)[C@@H]1O>>[H][C@@]12CCC3=C(CC[C@@]4(C)[C@@]3(C)CC[C@]4([H])[C@H](C)CCC(=C)C(C)C)[C@@]1(C)CC[C@H](O)C2(C)C.NC1=NC=NC2=C1N=CN2[C@@H]1O[C@H](CSCC[C@H]([NH3+])C(=O)[O-])[C@@H](O)[C@H]1O.[H+]
Status: approved, chemically balanced.

Enzymes curated in Swiss-Prot (6 proteins, 5 organisms):
- Aspergillus fumigatus (strain ATCC MYA-4609 / CBS 101355 / FGSC A1100 / Af293) (Neosartorya fumigata): erg6, Sterol 24-C-methyltransferase erg6 (Q4W9V1; physiological direction left-to-right; experimental; PMID:28224386)
- Pneumocystis carinii (strain B80) (Rat pneumocystis pneumonia agent) (Pneumocystis carinii f. sp. carinii): erg6, Sterol 24-C-methyltransferase (Q96WX4; experimental; PMID:11906033, PMID:12010494)
- Gibberella zeae (strain ATCC MYA-4620 / CBS 123657 / FGSC 9075 / NRRL 31084 / PH-1) (Wheat head blight fungus) (Fusarium graminearum): ERG6B, Sterol 24-C-methyltransferase ERG6B (A0A0E0SMA3; physiological direction left-to-right; by similarity); FG02783.1, Sterol 24-C-methyltransferase ERG6A (I1RGC4; physiological direction left-to-right; by similarity)
- Neurospora crassa (strain ATCC 24698 / 74-OR23-1A / CBS 708.71 / DSM 1257 / FGSC 987): erg-4, Sterol 24-C-methyltransferase erg-4 (Q9P3R1; curator inference; PMID:154056)
- Schizosaccharomyces pombe (strain 972 / ATCC 24843) (Fission yeast): erg6, Sterol 24-C-methyltransferase erg6 (O14321; physiological direction left-to-right; curator inference; PMID:8586261)

Literature: PMID:12010494, PMID:11906033, PMID:8586261
